cgt-2 (Ceramide glucosyltransferase 2, G5EC84), Caenorhabditis elegans

Lipid metabolism enzyme curated in SwissLipids (SLP:000000022). Curated reactions: 1.

1. UDP-D-glucose + Ceramide (iso-d17:1(4E)) => Glucosyl ceramide (iso-d17:1(4E)) + H+ + UDP (RHEA:34612)